Left side:
- alpha-penta-N-acetylchitopentaose [β-D-GlcNAc-(1→4)-β-D-GlcNAc-(1→4)-β-D-GlcNAc-(1→4)-β-D-GlcNAc-(1→4)-α-D-GlcNAc]: CHEBI:234259; formula C40H67N5O26, charge 0; SMILES CC(=O)N[C@@H]1[C@@H](O)[C@H](O[C@@H]2O[C@H](CO)[C@@H](O[C@@H]3O[C@H](CO)[C@@H](O[C@@H]4O[C@H](CO)[C@@H](O[C@@H]5O[C@H](CO)[C@@H](O)[C@H](O)[C@H]5NC(C)=O)[C@H](O)[C@H]4NC(C)=O)[C@H](O)[C@H]3NC(C)=O)[C@H](O)[C@H]2NC(C)=O)[C@@H](CO)O[C@@H]1O
- H2O [water]: CHEBI:15377; formula H2O, charge 0; SMILES O
Right side:
- beta-tetra-N-acetylchitotetraose [N-[(2R,3R,4R,5S,6R)-5-[(2S,3R,4R,5S,6R)-3-Acetamido-5-[(2S,3R,4R,5S,6R)-3-acetamido-5-[(2S,3R,4R,5S,6R)-3-acetamido-4,5-dihydroxy-6-(hydroxymethyl)oxan-2-yl]oxy-4-hydroxy-6-(hydroxymethyl)oxan-2-yl]oxy-4-hydroxy-6-(hydroxymethyl)oxan-2-yl]oxy-2,4-dihydroxy-6-(hydroxymethyl)oxan-3-yl]acetamide]: CHEBI:146489; formula C32H54N4O21, charge 0; SMILES CC(=O)N[C@@H]1[C@@H](O)[C@H](O[C@@H]2O[C@H](CO)[C@@H](O[C@@H]3O[C@H](CO)[C@@H](O[C@@H]4O[C@H](CO)[C@@H](O)[C@H](O)[C@H]4NC(C)=O)[C@H](O)[C@H]3NC(C)=O)[C@H](O)[C@H]2NC(C)=O)[C@@H](CO)O[C@H]1O
- N-acetyl-alpha-D-glucosamine [N-acetyl-α-D-glucosamine]: CHEBI:44278; formula C8H15NO6, charge 0; SMILES CC(=O)N[C@@H]1[C@@H](O)[C@H](O)[C@@H](CO)O[C@@H]1O
Reaction SMILES (left to right): CC(=O)N[C@@H]1[C@@H](O)[C@H](O[C@@H]2O[C@H](CO)[C@@H](O[C@@H]3O[C@H](CO)[C@@H](O[C@@H]4O[C@H](CO)[C@@H](O[C@@H]5O[C@H](CO)[C@@H](O)[C@H](O)[C@H]5NC(C)=O)[C@H](O)[C@H]4NC(C)=O)[C@H](O)[C@H]3NC(C)=O)[C@H](O)[C@H]2NC(C)=O)[C@@H](CO)O[C@@H]1O.[H]O[H]>>CC(=O)N[C@@H]1[C@@H](O)[C@H](O[C@@H]2O[C@H](CO)[C@@H](O[C@@H]3O[C@H](CO)[C@@H](O[C@@H]4O[C@H](CO)[C@@H](O)[C@H](O)[C@H]4NC(C)=O)[C@H](O)[C@H]3NC(C)=O)[C@H](O)[C@H]2NC(C)=O)[C@@H](CO)O[C@H]1O.CC(=O)N[C@@H]1[C@@H](O)[C@H](O)[C@@H](CO)O[C@@H]1O
Status: approved, chemically balanced.

Enzymes curated in Swiss-Prot (4 proteins, 4 organisms):
- Homo sapiens (Human): CTBS, Di-N-acetylchitobiase (Q01459; physiological direction left-to-right; experimental; PMID:16794344)
- Mus musculus (Mouse): Ctbs, Di-N-acetylchitobiase (Q8R242; physiological direction left-to-right; experimental; PMID:32799730)
- Bos taurus (Bovine): CTBS, Di-N-acetylchitobiase (Q01458; physiological direction left-to-right; by similarity)
- Rattus norvegicus (Rat): Ctbs, Di-N-acetylchitobiase (Q01460; physiological direction left-to-right; by similarity)

Literature: PMID:32799730, PMID:16794344

These participants make up RHEA:85199: alpha-penta-N-acetylchitopentaose + H2O = beta-tetra-N-acetylchitotetraose + N-acetyl-alpha-D-glucosamine
Specific form of: [(1->4)-N-acetyl-beta-D-glucosaminyl](n)-N-acetyl-alpha-D-glucosamine + H2O = [(1->4)-N-acetyl-beta-D-glucosaminyl](n) + N-acetyl-alpha-D-glucosamine (RHEA:85003)
